Regulon: NarP regulon
Organism: Vibrio harveyi ATCC BAA-1116
Source: RegPrecise 3
Regulator type: Transcription factor
Regulation mode: activator (repressor)
Size: 40 genes in 11 operons
Method: comparative genomics reconstruction; positions are relative to the first gene's start codon
Biological process: Nitrate and nitrite respiration
Effector: Nitrite; Nitrate
Regulator family: LuxR
Regulator locus tag: VIBHAR_05381
Regulog: NarP - Vibrionales

Regulated operons:
Operon nrfB-nfrC-nfrC-nrfD-nrfE-nrfX-nrfF
  Sites: TACCTCTAAAGGGGTA at -277 (score 5.3); TACCTCTTATGAATAA at -175 (score 3.8)
  nrfB (VIBHAR_02726): Cytochrome c-type protein NrfB precursor
  nfrC (VIBHAR_02725): Nitrite reductase, Fe-S center subunit
  nfrC (VIBHAR_02724): Nitrite reductase, Fe-S center subunit
  nrfD (VIBHAR_02723): Nitrite reductase, NrfD component
  nrfE (VIBHAR_02722): Nitrite reductase, cytochrome c-type heme lyase subunit nrfE
  nrfX (VIBHAR_02721): Nitrite reductase, predicted component NrfX
  nrfF (VIBHAR_02720): Nitrite reductase, cytochrome c-type heme lyase subunit nrfF
Operon aspA-dcuA
  Site: TACCACCAAAGGGTTA at -225 (score 4.9)
  aspA (VIBHAR_00154): Aspartate ammonia-lyase (EC 4.3.1.1)
  dcuA (VIBHAR_00155): C4-dicarboxylate transporter
Operon adhB
  Site: TACCTCTAAGGGGGTA at -112 (score 5.1)
  adhB (VIBHAR_05412): Alcohol dehydrogenase, iron-containing (EC 1.1.1.1)
Operon napF-napD-napA-napB-napC
  Site: TACCTCCTAAGAGGTA at -122 (score 5.1)
  napF (VIBHAR_05379): Periplasmic nitrate reductase, ferredoxin-type protein NapF
  napD (VIBHAR_05378): Periplasmic nitrate reductase component NapD
  napA (VIBHAR_05377): Periplasmic nitrate reductase precursor (EC 1.7.99.4)
  napB (VIBHAR_05376): Nitrate reductase cytochrome c550-type subunit
  napC (VIBHAR_05375): Cytochrome c-type protein NapC
Operon moaA-moaB-moaC-moaD-moaE
  Site: TACTCACTAAGCGGTA at -235 (score 4.4)
  moaA (VIBHAR_02954): Molybdenum cofactor biosynthesis protein MoaA
  moaB (VIBHAR_02953): Molybdenum cofactor biosynthesis protein MoaB
  moaC (VIBHAR_02952): Molybdenum cofactor biosynthesis protein MoaC
  moaD (VIBHAR_02951): Molybdenum cofactor biosynthesis protein MoaD
  moaE (VIBHAR_02950): Molybdenum cofactor biosynthesis protein MoaE
Operon adhE
  Site: CACTACTTTGGGGGTA at -191 (score 4.4)
  adhE (VIBHAR_03018): Alcohol dehydrogenase (EC 1.1.1.1); Acetaldehyde dehydrogenase (EC 1.2.1.10)
Operon nrtC-nrtB-nrtD-nirB4-nirD4
  Site: TACCACTTTGGGGTTA at -276 (score 4.9)
  nrtC (VIBHAR_05588): Nitrate ABC transporter, substrate-binding protein
  nrtB (VIBHAR_05589): Nitrate ABC transporter, permease protein
  nrtD (VIBHAR_05590): Nitrate ABC transporter, ATP-binding protein
  nirB4 (VIBHAR_05591): Nitrite reductase large subunit (EC 1.7.1.4)
  nirD4 (VIBHAR_05592): Nitrite reductase large subunit (EC 1.7.1.4)
Operon narQ-narP
  Site: TACCTCTTAGGAGGTA at -188 (score 5.1)
  narQ (VIBHAR_05380): Nitrate/nitrite sensor protein NarQ (EC 2.7.3.-)
  narP (VIBHAR_05381): Nitrate/nitrite response regulator protein NarP, LuxR family
Operon nrfA
  Site: TACCCCTTTAGAGGTA at -207 (score 5.3)
  nrfA (VIBHAR_02727): Nitrite reductase, cytochrome c(552)
Operon torY-torZ
  Site: TACTACTAAAGAGGTA at -61 (score 5)
  torY (VIBHAR_06847): Biotin sulfoxide reductase, cytochrome c-type
  torZ (VIBHAR_06846): Biotin sulfoxide reductase
Operon ccmA-ccmB-ccmC-ccmD-ccmE-ccmF-ccmG-ccmH-ccmH
  Site: TAATCACTTATGGTTA at -146 (score 3.9)
  ccmA (VIBHAR_03135): ABC transporter involved in cytochrome c biogenesis, ATPase component CcmA
  ccmB (VIBHAR_03134): ABC transporter involved in cytochrome c biogenesis, CcmB subunit
  ccmC (VIBHAR_03133): Cytochrome c-type biogenesis protein CcmC, putative heme lyase for CcmE
  ccmD (VIBHAR_03132): Cytochrome c-type biogenesis protein CcmD, interacts with CcmCE
  ccmE (VIBHAR_03131): Cytochrome c-type biogenesis protein CcmE, heme chaperone
  ccmF (VIBHAR_03130): Cytochrome c heme lyase, subunit CcmF
  ccmG (VIBHAR_03129): Cytochrome c-type biogenesis protein CcmG/DsbE, thiol:disulfide oxidoreductase
  ccmH (VIBHAR_03128): Cytochrome c heme lyase, subunit CcmH
  ccmH (VIBHAR_03127): Cytochrome c heme lyase, subunit CcmH
